Organism: Methylobacterium nodulans (strain LMG 21967 / CNCM I-2342 / ORS 2060)

Member: Ubiquinone/menaquinone biosynthesis C-methyltransferase UbiE, gene ubiE (Mnod_7055), UniProt B8IJ00, EC 2.1.1.163, 2.1.1.201
  a 2-demethylmenaquinol + S-adenosyl-L-methionine = a menaquinol + S-adenosyl-L-homocysteine + H(+) [RHEA:42640]
  a 2-methoxy-6-(all-trans-polyprenyl)benzene-1,4-diol + S-adenosyl-L-methionine = a 5-methoxy-2-methyl-3-(all-trans-polyprenyl)benzene-1,4-diol + S-adenosyl-L-homocysteine + H(+) [RHEA:28286]
  Function: Methyltransferase required for the conversion of demethylmenaquinol (DMKH2) to menaquinol (MKH2) and the conversion of 2-polyprenyl-6-methoxy-1,4-benzoquinol (DDMQH2) to 2-polyprenyl-3-methyl-6-methoxy-1,4-benzoquinol (DMQH2).
  Evidence for the pathway: by sequence model
Member: Ubiquinone biosynthesis O-methyltransferase, gene ubiG (Mnod_0108), UniProt B8IUB0, EC 2.1.1.222, 2.1.1.64
  a 3-demethylubiquinol + S-adenosyl-L-methionine = a ubiquinol + S-adenosyl-L-homocysteine + H(+) [RHEA:44380]
  a 3-(all-trans-polyprenyl)benzene-1,2-diol + S-adenosyl-L-methionine = a 2-methoxy-6-(all-trans-polyprenyl)phenol + S-adenosyl-L-homocysteine + H(+) [RHEA:31411]
  Evidence for the pathway: by sequence model

Pathway: ubiquinone biosynthesis (cofactor biosynthesis) in Methylobacterium nodulans (strain LMG 21967 / CNCM I-2342 / ORS 2060).
